# SLC-391
Type: synthetic organic

Targets:
AXL receptor tyrosine kinase [AXL] (inhibitor, inhibition; pIC50 6.0-6.3; human)
MER proto-oncogene, tyrosine kinase [MERTK] (inhibitor, inhibition; pIC50 6.3; human)
TYRO3 protein tyrosine kinase [TYRO3] (inhibitor, inhibition; pIC50 6.3; human)